MNXR131816: dimethylpropiothetin dethiomethylase

Reaction: Unknown (MNXM1104963) + pyruvate (MNXM23) + NH4(+) (MNXM729302) = Se-methyl-L-selenocysteine (MNXM2429) + H2O (WATER)
Not balanced or not checked.
EC numbers: 4.4.1.3 (dimethylpropiothetin dethiomethylase)

The same reaction in each source database:
- SABIO-RK 13178: H2O + Se-Methyl-L-selenocysteine = Unknown + Pyruvate + NH3
